Reaction: 3-Hydroxyanthranilate + S-Adenosyl-L-methionine <=> 3-Methoxyanthranilate + S-Adenosyl-L-homocysteine
KEGG reaction R02671

Equation
3-Hydroxyanthranilate + S-Adenosyl-L-methionine <=> 3-Methoxyanthranilate + S-Adenosyl-L-homocysteine

Compounds
  S-Adenosyl-L-methionine (C00019, C15H22N6O5S)
  S-Adenosyl-L-homocysteine (C00021, C14H20N6O5S)
  3-Hydroxyanthranilate (C00632, C7H7NO3)
  3-Methoxyanthranilate (C05831, C8H9NO3)

Substrate-product pairs
  S-Adenosyl-L-methionine / S-Adenosyl-L-homocysteine (RC00003)
  3-Hydroxyanthranilate / 3-Methoxyanthranilate (RC00392)

Pathways
  Tryptophan metabolism (map00380)

Enzymes
  (EC 2.1.1.-)

Orthologs
  tRNA N(3)-methylcytidine methyltransferase METTL6 (METTL6, K00599): human BUD23, METTL6, HEMK1, METTL2B; Arabidopsis AT1G54650, AT2G26200

Comment
  3-hydroxyanthranilate O-methyltransferase
